Ligand: β-CGRP
Type: peptide

Targets:
- AM1 receptor [Calcrl|Ramp2] (agonist, full agonist; pIC50 6.7-6.8; rat; PMID 10854696, 10342881, 10767413)
- AM2 receptor [Calcrl|Ramp3] (agonist, full agonist; pIC50 7.7; rat; PMID 10854696)
- CGRP receptor [Calcrl|Ramp1] (agonist, full agonist; pIC50 8.2-9.3; rat; PMID 10854696, 10342881, 10767413, 11556887)